Organism: Homo sapiens
Source: CollecTRI2
Regulator class: DNA-binding transcription factor
Content: signed links from curated resources and from text mining of abstracts (ExTRI2); counts in brackets are statements of an increase or a decrease

Activated targets (140):
- MIR133B (microRNA 133b): ExTRI2; PMID 35812058
- PPP3CA (protein phosphatase 3 catalytic subunit alpha): ExTRI2 (2 up, 0 down); PMID 31118064
- PLOD2 (procollagen-lysine,2-oxoglutarate 5-dioxygenase 2): ExTRI2; PMID 29072684
- SOX5 (SRY-box transcription factor 5): ExTRI2 (2 up, 0 down); PMID 31147293
- GREB1 (growth regulating estrogen receptor binding 1): IntAct, NTNU Curated, DoRothEA_A; PMID 25303530, 20068169
- CLDN4 (claudin 4): ExTRI2; PMID 37397926
- APOB (apolipoprotein B): ExTRI2, TRRUST, TFactS, NTNU Curated, DoRothEA_A (4 up, 1 down); PMID 8441395, 22238690
- CAT (catalase): ExTRI2; PMID 8216221
- ARSD (arylsulfatase D): ExTRI2; PMID 34725332
- CDC5L (cell division cycle 5 like): ExTRI2 (3 up, 0 down); PMID 37658700
- NPHS2 (NPHS2 stomatin family member, podocin): ExTRI2; PMID 31371698
- FGF1 (fibroblast growth factor 1): ExTRI2; PMID 33398720
- TET1 (tet methylcytosine dioxygenase 1): ExTRI2; PMID 27257062
- FTL (ferritin light chain): ExTRI2; PMID 34765600
- TFF1 (trefoil factor 1): ExTRI2, TRRUST, GEREDB, NTNU Curated, DoRothEA_A (4 up, 0 down); PMID 10073575, 16087863, 28789340, 35495601, 25223786
- HES1 (hes family bHLH transcription factor 1): ExTRI2; PMID 24512546
- UHRF1 (ubiquitin like with PHD and ring finger domains 1): ExTRI2; PMID 24512546
- GGH (gamma-glutamyl hydrolase): ExTRI2; PMID 16239259
- NOTCH1 (notch receptor 1): ExTRI2; PMID 24512546
- NKX3-1 (NK3 homeobox 1): ExTRI2; PMID 15987773
- CDKN2A (cyclin dependent kinase inhibitor 2A): ExTRI2, HTRI, NTNU Curated (8 up, 2 down); PMID 19340300, 23443045, 27349269, 25264199
- LMX1B (LIM homeobox transcription factor 1 beta): ExTRI2, GEREDB, NTNU Curated (2 up, 0 down); PMID 19607821
- SCGB1A1 (secretoglobin family 1A member 1): ExTRI2, NTNU Curated, DoRothEA_A (7 up, 0 down); PMID 7755566, 9545321, 21224212, 17220277, 8071346, 16214823, 8216221
- MSL2 (MSL complex subunit 2): ExTRI2; PMID 28608964
- DCTN6 (dynactin subunit 6): ExTRI2 (6 up, 0 down); PMID 17163418, 16331276
- CCND1 (cyclin D1): ExTRI2, NTNU Curated (4 up, 0 down); PMID 16980581, 30233244, 30043639, 28488543
- BID (BH3 interacting domain death agonist): ExTRI2; PMID 31081047
- AADAC (arylacetamide deacetylase): ExTRI2; PMID 35397394
- XBP1 (X-box binding protein 1): ExTRI2; PMID 24512546
- SYNPO (synaptopodin): ExTRI2; PMID 31371698
- CDKN2C (cyclin dependent kinase inhibitor 2C): ExTRI2; PMID 35751045
- MUC2 (mucin 2, oligomeric mucus/gel-forming): ExTRI2, NTNU Curated, Pavlidis2021 (5 up, 0 down); PMID 18336786, 19737569
- AGR2 (anterior gradient 2, protein disulphide isomerase family member): ExTRI2, TRRUST, GEREDB, NTNU Curated, DoRothEA_A (6 up, 0 down); PMID 16222343, 20048076, 32606743, 25100862
- GATA6 (GATA binding protein 6): ExTRI2; PMID 25921584
- CS (citrate synthase): ExTRI2; PMID 16239259
- TXNDC9 (thioredoxin domain containing 9): ExTRI2; PMID 30382079
- EGF (epidermal growth factor): ExTRI2; PMID 34258652
- DSCAM-AS1 (DSCAM antisense RNA 1): ExTRI2; PMID 32929382
- FOXA2 (forkhead box A2): ExTRI2, TFactS (3 up, 0 down); PMID 36702312, 24093963, 11763995, 25057789
- SCNN1A (sodium channel epithelial 1 subunit alpha): ExTRI2 (2 up, 0 down); PMID 32838581
- TNRC6B (trinucleotide repeat containing adaptor 6B): ExTRI2 (2 up, 0 down); PMID 32450521
- SIX4 (SIX homeobox 4): ExTRI2; PMID 35498155
- MCL1 (MCL1 apoptosis regulator, BCL2 family member): ExTRI2; PMID 31081047
- RNASEH2A (ribonuclease H2 subunit A): ExTRI2 (2 up, 0 down); PMID 34254728
- LINC01287 (long independently transcribed non-coding RNA 1287): ExTRI2 (2 up, 0 down); PMID 34254728
- CASP3 (caspase 3): ExTRI2; PMID 36111163, 30043639
- EPAS1 (endothelial PAS domain protein 1): ExTRI2; PMID 31826955
- BAMBI (BMP and activin membrane bound inhibitor): ExTRI2; PMID 30392786
- TTF1 (transcription termination factor 1): ExTRI2, NTNU Curated (3 up, 0 down); PMID 23358112, 8668179
- PCSK1 (proprotein convertase subtilisin/kexin type 1): ExTRI2 (3 up, 0 down); PMID 33479193
- TUBB3 (tubulin beta 3 class III): ExTRI2 (2 up, 0 down); PMID 19916800, 22783724
- UGT2B17 (UDP glucuronosyltransferase family 2 member B17): ExTRI2, HTRI, TRRUST, GEREDB, NTNU Curated, DoRothEA_A (9 up, 0 down); PMID 20628005, 20736324, 30819787
- CTH (cystathionine gamma-lyase): ExTRI2 (2 up, 0 down); PMID 25701738
- POU3F4 (POU class 3 homeobox 4): ExTRI2; PMID 25057789
- TAT (tyrosine aminotransferase): ExTRI2, GEREDB, NTNU Curated (2 up, 0 down); PMID 8101632
- COL9A2 (collagen type IX alpha 2 chain): ExTRI2; PMID 37595040
- RAB6A (RAB6A, member RAS oncogene family): ExTRI2; PMID 22083957
- ABCC8 (ATP binding cassette subfamily C member 8): ExTRI2 (2 up, 0 down); PMID 25057789, 35441806
- NEUROG2 (neurogenin 2): ExTRI2, GEREDB, Pavlidis2021 (3 up, 0 down); PMID 17596284, 25804738
- SHH (sonic hedgehog signaling molecule): ExTRI2, NTNU Curated (6 up, 0 down); PMID 19916800, 11763995, 32645357
- NES (nestin): GEREDB, NTNU Curated (3 up, 0 down); PMID 19916800, 22783724
- SOST (sclerostin): ExTRI2; PMID 19371798, 29307778
- HSPA1B (heat shock protein family A (Hsp70) member 1B): SIGNOR (2 up, 0 down); PMID 19486887
- EPB41L3 (erythrocyte membrane protein band 4.1 like 3): ExTRI2; PMID 37595040
- ISL1 (ISL LIM homeobox 1): ExTRI2; PMID 25057789
- GIPR (gastric inhibitory polypeptide receptor): ExTRI2; PMID 25057789
- TF (transferrin): ExTRI2, TFactS; PMID 8495744, 7649272, 9602160
- ZBTB16 (zinc finger and BTB domain containing 16): ExTRI2; PMID 24512546
- HSPA1A (heat shock protein family A (Hsp70) member 1A): ExTRI2, HTRI, TRRUST, SIGNOR, NTNU Curated, DoRothEA_A (9 up, 0 down); PMID 19486887
- DIO1 (iodothyronine deiodinase 1): NTNU Curated; PMID 22067325
- VEGFA (vascular endothelial growth factor A): ExTRI2 (3 up, 0 down); PMID 28488543, 30468461
- PTEN (phosphatase and tensin homolog): ExTRI2; PMID 24292680
- PYY (peptide YY): ExTRI2; PMID 19737569
- LMX1A (LIM homeobox transcription factor 1 alpha): ExTRI2, GEREDB, NTNU Curated (2 up, 0 down); PMID 19607821
- GATA4 (GATA binding protein 4): ExTRI2; PMID 25921584
- ENG (endoglin): ExTRI2; PMID 34258652
- AR (androgen receptor): ExTRI2, SIGNOR, GEREDB (5 up, 8 down); PMID 24875621, 18178153, 36171192, 33593484, 21934649, 24948874, 32094298, 26336819 and 7 more
- CDKN1B (cyclin dependent kinase inhibitor 1B): ExTRI2, SIGNOR, GEREDB, NTNU Curated (11 up, 0 down); PMID 16331276, 17163418, 31221478
- KRT8 (keratin 8): ExTRI2; PMID 27524420
- PDX1 (pancreatic and duodenal homeobox 1): ExTRI2, GEREDB, NTNU Curated, DoRothEA_A; PMID 19141476
- PDK4 (pyruvate dehydrogenase kinase 4): ExTRI2; PMID 33819358
- ID1 (inhibitor of DNA binding 1): ExTRI2 (2 up, 0 down); PMID 35897813
- ERBB3 (erb-b2 receptor tyrosine kinase 3): ExTRI2, DoRothEA_A (2 up, 0 down); PMID 33669586, 35203384, 33980863
- CCP110 (centriolar coiled-coil protein 110): ExTRI2; PMID 36509813
- DLX1 (distal-less homeobox 1): ExTRI2 (2 up, 0 down); PMID 34493733
- BARHL2 (BarH like homeobox 2): ExTRI2; PMID 35958341
- TH (tyrosine hydroxylase): ExTRI2, GEREDB, NTNU Curated (3 up, 0 down); PMID 17596284, 23637192, 19607821, 35495601
- TNF (tumor necrosis factor): ExTRI2; PMID 28844448
- SST (somatostatin): ExTRI2; PMID 19737569
- E2F1 (E2F transcription factor 1): ExTRI2; PMID 28488543, 21900400
- BRCA1 (BRCA1 DNA repair associated): TRRUST, NTNU Curated, DoRothEA_A; PMID 16331276
- CCNB1 (cyclin B1): ExTRI2 (2 up, 0 down); PMID 30416851
- KDM6A (lysine demethylase 6A): ExTRI2; PMID 34006303
- VTN (vitronectin): ExTRI2, TFactS; PMID 12441652
- RAB3B (RAB3B, member RAS oncogene family): ExTRI2; PMID 22083957
- KRT7 (keratin 7): ExTRI2, TRRUST, SIGNOR, DoRothEA_A (10 up, 0 down); PMID 20043065, 31317696, 29788741
- TNFAIP1 (TNF alpha induced protein 1): ExTRI2; PMID 37217807
- HOTAIR (HOX transcript antisense RNA): ExTRI2; PMID 27378691
- LIPG (lipase G, endothelial type): ExTRI2; PMID 27045898
- FOXM1 (forkhead box M1): ExTRI2; PMID 34425866
- IL1B (interleukin 1 beta): ExTRI2; PMID 28844448
- ELOVL2 (ELOVL fatty acid elongase 2): ExTRI2 (2 up, 0 down); PMID 31928966
- BHMT (betaine--homocysteine S-methyltransferase): ExTRI2 (3 up, 0 down); PMID 30462393, 25701738
- CCNG2 (cyclin G2): ExTRI2, TRRUST, NTNU Curated, DoRothEA_A (2 up, 0 down); PMID 22596188
- GCG (glucagon): ExTRI2, TRRUST, TFactS, NTNU Curated (8 up, 0 down); PMID 15828872, 21824252, 15631623, 25057789, 10049364, 10920385, 33479193, 17003337 and 1 more
- CD274 (CD274 molecule): ExTRI2, NTNU Curated (3 up, 0 down); PMID 24531377, 28436428, 36323682
- EPHB2 (EPH receptor B2): ExTRI2; PMID 27504909
- SLC5A5 (solute carrier family 5 member 5): ExTRI2; PMID 33102692
- LINC00662 (long independently transcribed non-coding RNA 662): ExTRI2; PMID 33819358
- CDK1 (cyclin dependent kinase 1): ExTRI2; PMID 28488543
- RUNX2 (RUNX family transcription factor 2): ExTRI2; PMID 25261601
- COL18A1 (collagen type XVIII alpha 1 chain): ExTRI2; PMID 11093745
- S100A8 (S100 calcium binding protein A8): ExTRI2 (3 up, 0 down); PMID 37459395
- UCP1 (uncoupling protein 1): ExTRI2; PMID 22238690
- UBE2C (ubiquitin conjugating enzyme E2 C): ExTRI2, NTNU Curated (2 up, 0 down); PMID 19632176, 21556051
- LOXL2 (lysyl oxidase like 2): ExTRI2, SIGNOR (4 up, 0 down); PMID 20043065
- KCNJ11 (potassium inwardly rectifying channel subfamily J member 11): ExTRI2; PMID 25057789
- HRAS (HRas proto-oncogene, GTPase): ExTRI2 (2 up, 0 down); PMID 30670749
- SFTPB (surfactant protein B): ExTRI2, TRRUST, TFactS, SIGNOR, NTNU Curated, DoRothEA_A (15 up, 1 down); PMID 18003659, 12161428, 9006959, 11053014, 19096034, 7958446, 16214823
- ESR1 (estrogen receptor 1): ExTRI2, TRRUST, GEREDB, DoRothEA_A (9 up, 0 down); PMID 20501593, 24290378, 21572391, 24452315, 24484401, 17671124, 31400761, 22596188 and 11 more
- YAP1 (Yes1 associated transcriptional regulator): ExTRI2 (5 up, 0 down); PMID 25261601, 27484093, 36345952
- LEFTY1 (left-right determination factor 1): ExTRI2; PMID 28938408
- AFP (alpha fetoprotein): ExTRI2, GEREDB, NTNU Curated (6 up, 0 down); PMID 10455192, 14521963, 20348100, 26773721
- CEACAM5 (CEA cell adhesion molecule 5): ExTRI2 (2 up, 0 down); PMID 32839292
- FABP1 (fatty acid binding protein 1): ExTRI2, NTNU Curated (7 up, 0 down); PMID 23318274
- EDN1 (endothelin 1): ExTRI2; PMID 34258652
- YY1AP1 (YY1 associated protein 1): ExTRI2; PMID 28488543
- BMP2 (bone morphogenetic protein 2): ExTRI2, GEREDB; PMID 17513867
- CPT1A (carnitine palmitoyltransferase 1A): ExTRI2 (2 up, 0 down); PMID 38128823
- CDH1 (cadherin 1): ExTRI2 (11 up, 2 down); PMID 28867731, 33417085, 6551927, 35897813, 22590586, 20160041, 30468461, 31919242 and 5 more
- NF1 (neurofibromin 1): ExTRI2, TRRUST, DoRothEA_A (4 up, 0 down); PMID 8495744, 38143008
- LINC00621 (long independently transcribed non-coding RNA 621): ExTRI2 (3 up, 0 down); PMID 37277890
- TEX19 (testis expressed 19): ExTRI2 (3 up, 0 down); PMID 37606876
- ODF2 (outer dense fiber of sperm tails 2): ExTRI2 (2 up, 0 down); PMID 36509813
- INS (insulin): ExTRI2; PMID 22959654, 24951664
- TTR (transthyretin): ExTRI2, TFactS, NTNU Curated, DoRothEA_A (10 up, 0 down); PMID 7862129, 8029022, 8931989, 9512550, 11544200, 11763995, 15959514, 9489767
- SLC10A1 (solute carrier family 10 member 1): ExTRI2; PMID 31400761
- DRAIC (downregulated RNA in cancer, inhibitor of cell invasion and migration): ExTRI2 (2 up, 0 down); PMID 25700553
- SOX2 (SRY-box transcription factor 2): ExTRI2; PMID 37738673
- ALB (albumin): ExTRI2, TFactS, NTNU Curated (3 up, 0 down); PMID 8455618, 14521963, 26773721, 15959514, 9199315, 20008934

Repressed targets (82):
- VIM (vimentin): ExTRI2 (1 up, 1 down); PMID 35897813, 27524420, 30468461, 29129808
- TP53 (tumor protein p53): ExTRI2 (2 up, 2 down); PMID 31081047, 19866472, 25755696
- HNF4A (hepatocyte nuclear factor 4 alpha): ExTRI2, GEREDB, NTNU Curated (0 up, 2 down); PMID 9685261, 25836733
- SLC1A3 (solute carrier family 1 member 3): ExTRI2; PMID 36702312
- GBA1 (glucosylceramidase beta 1): ExTRI2; PMID 35974000
- MMP15 (matrix metallopeptidase 15): ExTRI2 (2 up, 1 down); PMID 33323547
- IGF2 (insulin like growth factor 2): ExTRI2 (1 up, 1 down); PMID 35974000
- CDH2 (cadherin 2): ExTRI2; PMID 35897813, 27829043
- FOXN3 (forkhead box N3): ExTRI2 (1 up, 1 down); PMID 32201519
- IGFBP2 (insulin like growth factor binding protein 2): ExTRI2; PMID 32655839
- NKX2-2 (NK2 homeobox 2): ExTRI2, GEREDB, NTNU Curated (1 up, 3 down); PMID 19607821, 25057789
- LIG1 (DNA ligase 1): ExTRI2 (1 up, 1 down); PMID 38044421
- ITGB1 (integrin subunit beta 1): ExTRI2; PMID 27524420
- GLI2 (GLI family zinc finger 2): ExTRI2; PMID 21093585
- UPK1B (uroplakin 1B): ExTRI2; PMID 22590586
- GLUL (glutamate-ammonia ligase): ExTRI2; PMID 36702312
- FGF10 (fibroblast growth factor 10): ExTRI2; PMID 15987773
- DNMT3A (DNA methyltransferase 3 alpha): ExTRI2; PMID 25755696
- PARP1 (poly(ADP-ribose) polymerase 1): ExTRI2; PMID 31081047
- SLC12A1 (solute carrier family 12 member 1): ExTRI2; PMID 15252040
- SFTPC (surfactant protein C): ExTRI2 (0 up, 2 down); PMID 17220277, 16214823
- BCL2L11 (BCL2 like 11): ExTRI2 (1 up, 1 down); PMID 30793308
- HTR6 (5-hydroxytryptamine receptor 6): ExTRI2; PMID 35359970
- SATB1 (SATB homeobox 1): ExTRI2 (0 up, 3 down); PMID 34531670
- ELF3 (E74 like ETS transcription factor 3): ExTRI2, NTNU Curated (0 up, 2 down); PMID 23266329
- HIF1A (hypoxia inducible factor 1 subunit alpha): ExTRI2 (0 up, 4 down); PMID 35931888, 8265755
- FBXW7 (F-box and WD repeat domain containing 7): ExTRI2; PMID 35081978
- NR3C1 (nuclear receptor subfamily 3 group C member 1): ExTRI2, GEREDB (0 up, 3 down); PMID 15748903, 10554414, 38015476
- CDKN1A (cyclin dependent kinase inhibitor 1A): ExTRI2 (0 up, 2 down); PMID 25435372
- CPS1 (carbamoyl-phosphate synthase 1): ExTRI2; PMID 9774647
- MYC (MYC proto-oncogene, bHLH transcription factor): ExTRI2, TRRUST, DoRothEA_A (1 up, 1 down); PMID 24512546, 23530127, 29669022, 30043639
- UPK2 (uroplakin 2): ExTRI2 (2 up, 1 down); PMID 22590586, 30670749, 18688264
- DNMT3B (DNA methyltransferase 3 beta): ExTRI2; PMID 25755696
- MT1B (metallothionein 1B): ExTRI2; PMID 22238690
- CXCL8 (C-X-C motif chemokine ligand 8): ExTRI2 (0 up, 3 down); PMID 33164209, 27791031, 28319070
- NANOG (Nanog homeobox): ExTRI2 (1 up, 7 down); PMID 24803390, 34503528, 30770783, 19916800, 26773721
- PPARG (peroxisome proliferator activated receptor gamma): ExTRI2, NTNU Curated (0 up, 2 down); PMID 21167261
- GATA3 (GATA binding protein 3): ExTRI2; PMID 20501593
- KLF4 (KLF transcription factor 4): ExTRI2; PMID 22203039
- SLC11A2 (solute carrier family 11 member 2): ExTRI2; PMID 30659096
- CD58 (CD58 molecule): ExTRI2; PMID 22391567
- MGMT (O-6-methylguanine-DNA methyltransferase): ExTRI2; PMID 25755696
- PIK3R1 (phosphoinositide-3-kinase regulatory subunit 1): ExTRI2 (1 up, 2 down); PMID 29208003, 28488543
- DGAT2 (diacylglycerol O-acyltransferase 2): ExTRI2; PMID 22238690
- HELT (helt bHLH transcription factor): ExTRI2, GEREDB, NTNU Curated (0 up, 3 down); PMID 19607821
- SLC27A2 (solute carrier family 27 member 2): ExTRI2; PMID 22238690
- HNF1A (HNF1 homeobox A): ExTRI2, GEREDB, NTNU Curated; PMID 9685261
- AIRE (autoimmune regulator): ExTRI2; PMID 30061015
- RPRM (reprimo, TP53 dependent G2 arrest mediator homolog): ExTRI2, TRRUST, NTNU Curated, DoRothEA_A (0 up, 8 down); PMID 19917725, 31221478
- CCN2 (cellular communication network factor 2): ExTRI2; PMID 36393971, 33398720
- GH1 (growth hormone 1): ExTRI2; PMID 16239259
- IL20 (interleukin 20): ExTRI2; PMID 28514748
- RASGRP3 (RAS guanyl releasing protein 3): ExTRI2 (1 up, 1 down); PMID 32201519
- KLK3 (kallikrein related peptidase 3): ExTRI2, DoRothEA_A; PMID 18178153, 25127374, 12750453
- KRT14 (keratin 14): ExTRI2 (0 up, 2 down); PMID 25907831
- UPK3B (uroplakin 3B): ExTRI2; PMID 22590586
- SOD2 (superoxide dismutase 2): ExTRI2 (0 up, 2 down); PMID 31182923
- UPK3A (uroplakin 3A): ExTRI2; PMID 22590586, 18688264
- ABCA1 (ATP binding cassette subfamily A member 1): TRRUST, DoRothEA_A (0 up, 2 down); PMID 24807696
- DNMT1 (DNA methyltransferase 1): ExTRI2; PMID 25755696
- BAX (BCL2 associated X, apoptosis regulator): ExTRI2; PMID 30043639, 31371698
- TGFB3 (transforming growth factor beta 3): ExTRI2 (0 up, 5 down); PMID 6551725, 30511964, 32293494
- MND1 (meiotic nuclear divisions 1): ExTRI2 (0 up, 2 down); PMID 37817120
- BCL2 (BCL2 apoptosis regulator): ExTRI2, HTRI, TRRUST, SIGNOR, NTNU Curated, DoRothEA_A (1 up, 11 down); PMID 19127412, 31221478, 28789340, 31371698, 30043639
- SEMA3C (semaphorin 3C): ExTRI2; PMID 28038451
- GPAM (glycerol-3-phosphate acyltransferase, mitochondrial): ExTRI2; PMID 22238690
- IGFBP3 (insulin like growth factor binding protein 3): ExTRI2; PMID 22879989
- FOXP2 (forkhead box P2): ExTRI2; PMID 22133810
- SERPINC1 (serpin family C member 1): ExTRI2, TRRUST (0 up, 2 down); PMID 8910619
- SNAI2 (snail family transcriptional repressor 2): ExTRI2, NTNU Curated (0 up, 6 down); PMID 22203039, 28867731, 26934447, 27524420
- IL6 (interleukin 6): ExTRI2, CytReg, NTNU Curated (1 up, 7 down); PMID 28270510, 19436110, 31182923
- RAB31 (RAB31, member RAS oncogene family): ExTRI2; PMID 30182384
- ITGA5 (integrin subunit alpha 5): ExTRI2; PMID 27524420
- UCP2 (uncoupling protein 2): ExTRI2, NTNU Curated (0 up, 7 down); PMID 23625627, 17003337, 36111163
- RELB (RELB proto-oncogene, NF-kB subunit): ExTRI2 (1 up, 1 down); PMID 22577344
- CCL2 (C-C motif chemokine ligand 2): ExTRI2; PMID 8265755, 35931888
- CFTR (CF transmembrane conductance regulator): ExTRI2, TRRUST, DoRothEA_A (4 up, 2 down); PMID 24440874, 9199315
- UGT2B15 (UDP glucuronosyltransferase family 2 member B15): ExTRI2, HTRI, TRRUST, GEREDB, NTNU Curated, DoRothEA_A (2 up, 1 down); PMID 20736324
- FGF7 (fibroblast growth factor 7): ExTRI2; PMID 15987773
- MMP9 (matrix metallopeptidase 9): ExTRI2; PMID 27524420
- BMP4 (bone morphogenetic protein 4): ExTRI2; PMID 15987773
- ZBED2 (zinc finger BED-type containing 2): ExTRI2; PMID 36944729

Targets with no sign in the literature, given a positive sign by the database's default rules (107):
- ADRB1 (adrenoceptor beta 1): ExTRI2; PMID 33593484
- ADRB2 (adrenoceptor beta 2): ExTRI2; PMID 33593484
- APOA1 (apolipoprotein A1): ExTRI2, DoRothEA_A; PMID 21664629
- ARHGDIB (Rho GDP dissociation inhibitor beta): ExTRI2; PMID 34006303
- ATF1 (activating transcription factor 1): ExTRI2; PMID 33530829
- BEST2 (bestrophin 2): ExTRI2; PMID 26014472
- BPIFA4P (BPI fold containing family A member 4, pseudogene): NTNU Curated; PMID 18172302
- CAMK1D (calcium/calmodulin dependent protein kinase ID): ExTRI2; PMID 25211022
- CASP9 (caspase 9): ExTRI2; PMID 30043639
- CCNE2 (cyclin E2): ExTRI2; PMID 21900400
- CDC123 (cell division cycle 123): ExTRI2; PMID 25211022
- CDIPT (CDP-diacylglycerol--inositol 3-phosphatidyltransferase): ExTRI2; PMID 14521963
- CDK4 (cyclin dependent kinase 4): ExTRI2; PMID 30043639
- CEBPA (CCAAT enhancer binding protein alpha): HTRI, DoRothEA_A; PMID 19074951
- CPE (carboxypeptidase E): ExTRI2; PMID 11831695
- CTNNB1 (catenin beta 1): ExTRI2; PMID 27524420, 30043639
- CYP3A4 (cytochrome P450 family 3 subfamily A member 4): TFactS
- CYP7A1 (cytochrome P450 family 7 subfamily A member 1): DoRothEA_A
- DAPK1 (death associated protein kinase 1): ExTRI2; PMID 25755696
- DDC (dopa decarboxylase): ExTRI2; PMID 17596284
- DUSP4 (dual specificity phosphatase 4): ExTRI2; PMID 34254709
- ELK4 (ETS transcription factor ELK4): NTNU Curated; PMID 18469865
- EN1 (engrailed homeobox 1): ExTRI2, GEREDB; PMID 17596284
- ENO2 (enolase 2): ExTRI2; PMID 34242566
- ERBB2 (erb-b2 receptor tyrosine kinase 2): ExTRI2; PMID 35203384
- EREG (epiregulin): ExTRI2; PMID 27791031, 23420418, 21575280, 37554941
- FGA (fibrinogen alpha chain): ExTRI2; PMID 24093963
- FGB (fibrinogen beta chain): ExTRI2; PMID 24093963
- FGFR2 (fibroblast growth factor receptor 2): ExTRI2; PMID 24290378
- FGG (fibrinogen gamma chain): ExTRI2; PMID 24093963
- FGL1 (fibrinogen like 1): ExTRI2; PMID 24093963
- FN1 (fibronectin 1): ExTRI2; PMID 30043639
- FOXC1 (forkhead box C1): IntAct, DoRothEA_A; PMID 25303530
- FOXP1 (forkhead box P1): ExTRI2; PMID 25329375
- G6PC1 (glucose-6-phosphatase catalytic subunit 1): DoRothEA_A
- G6PC2 (glucose-6-phosphatase catalytic subunit 2): GEREDB; PMID 11246869
- GATA2 (GATA binding protein 2): ExTRI2; PMID 26751772
- GEMIN4 (gem nuclear organelle associated protein 4): ExTRI2; PMID 34445492
- GJB1 (gap junction protein beta 1): ExTRI2; PMID 33883906
- GOT2 (glutamic-oxaloacetic transaminase 2): ExTRI2; PMID 34094907
- GSK3B (glycogen synthase kinase 3 beta): ExTRI2; PMID 30043639
- HNRNPA1 (heterogeneous nuclear ribonucleoprotein A1): ExTRI2; PMID 34323272
- HNRNPK (heterogeneous nuclear ribonucleoprotein K): ExTRI2; PMID 36170835
- HOXB13 (homeobox B13): ExTRI2, GEREDB; PMID 20018680
- IFI27 (interferon alpha inducible protein 27): HTRI, DoRothEA_A; PMID 16331276
- IGFBP1 (insulin like growth factor binding protein 1): TFactS
- IGFBP5 (insulin like growth factor binding protein 5): ExTRI2; PMID 27835577, 25248036
- IL33 (interleukin 33): ExTRI2; PMID 33566030
- KLKB1 (kallikrein B1): ExTRI2; PMID 16467259
- LCT (lactase): TFactS; PMID 20100814
- LITAF (lipopolysaccharide induced TNF factor): ExTRI2; PMID 16872372
- LMO3 (LIM domain only 3): ExTRI2; PMID 23322301
- LPCAT1 (lysophosphatidylcholine acyltransferase 1): ExTRI2; PMID 36909375
- MBNL1 (muscleblind like splicing regulator 1): ExTRI2; PMID 34323272
- MIR122 (microRNA 122): ExTRI2; PMID 19617899
- MLXIPL (MLX interacting protein like): ExTRI2, GEREDB, NTNU Curated; PMID 20534694
- MUC4 (mucin 4, cell surface associated): ExTRI2, DoRothEA_A; PMID 17553805
- MUC5AC (mucin 5AC, oligomeric mucus/gel-forming): ExTRI2; PMID 19737569
- MUC5B (mucin 5B, oligomeric mucus/gel-forming): ExTRI2; PMID 19737569
- MUC6 (mucin 6, oligomeric mucus/gel-forming (gene/pseudogene)): ExTRI2; PMID 19737569
- MYLK (myosin light chain kinase): GEREDB; PMID 10896677
- NEUROD1 (neuronal differentiation 1): ExTRI2; PMID 33658226
- NEUROG3 (neurogenin 3): ExTRI2; PMID 23471965
- NKX2-1 (NK2 homeobox 1): TRRUST, TFactS; PMID 23358112
- NPY (neuropeptide Y): ExTRI2; PMID 10468578
- NR4A2 (nuclear receptor subfamily 4 group A member 2): ExTRI2, GEREDB; PMID 17596284
- PAK1 (p21 (RAC1) activated kinase 1): ExTRI2; PMID 22577344
- PAK4 (p21 (RAC1) activated kinase 4): ExTRI2; PMID 36509363
- PCAT29 (prostate cancer associated transcript 29): ExTRI2; PMID 25700553
- PCK1 (phosphoenolpyruvate carboxykinase 1): TFactS
- PCK2 (phosphoenolpyruvate carboxykinase 2, mitochondrial): ExTRI2; PMID 34242566
- PFKFB1 (6-phosphofructo-2-kinase/fructose-2,6-biphosphatase 1): TFactS
- PGR (progesterone receptor): ExTRI2; PMID 28789340
- PINK1 (PTEN induced kinase 1): ExTRI2; PMID 35464170
- PISD (phosphatidylserine decarboxylase): ExTRI2; PMID 14521963
- PLA2G1B (phospholipase A2 group IB): ExTRI2; PMID 14521963
- PPARGC1A (PPARG coactivator 1 alpha): ExTRI2; PMID 27934886
- PPP1R3C (protein phosphatase 1 regulatory subunit 3C): TFactS
- PRP4K (pre-mRNA processing factor kinase PRP4K): ExTRI2; PMID 34323272
- PRPF40B (pre-mRNA processing factor 40B): ExTRI2; PMID 34323272
- PTHLH (parathyroid hormone like hormone): ExTRI2; PMID 35897813
- PVT1 (Pvt1 oncogene): ExTRI2; PMID 29669022
- RASSF1 (Ras association domain family member 1): ExTRI2; PMID 25755696
- RET (ret proto-oncogene): ExTRI2, TRRUST, DoRothEA_A; PMID 21947652
- RNPC3 (RNA binding region (RNP1, RRM) containing 3): ExTRI2; PMID 34323272
- SCARB1 (scavenger receptor class B member 1): ExTRI2; PMID 35097019
- SDHA (succinate dehydrogenase complex flavoprotein subunit A): ExTRI2; PMID 34242566
- SERPINA6 (serpin family A member 6): ExTRI2; PMID 25335188
- SF3B1 (splicing factor 3b subunit 1): ExTRI2; PMID 34323272
- SFTPA1 (surfactant protein A1): ExTRI2; PMID 16214823
- SFTPD (surfactant protein D): ExTRI2, GEREDB; PMID 16214823
- SIAH2 (siah E3 ubiquitin protein ligase 2): ExTRI2; PMID 28789340
- SLC12A2 (solute carrier family 12 member 2): ExTRI2; PMID 22223659
- SLC13A2 (solute carrier family 13 member 2): NTNU Curated; PMID 18336786
- SLC6A14 (solute carrier family 6 member 14): ExTRI2; PMID 36702312
- SMARCA1 (SNF2 related chromatin remodeling ATPase 1): ExTRI2; PMID 25804738
- SNRPD3 (small nuclear ribonucleoprotein D3 polypeptide): ExTRI2; PMID 34323272
- SPDEF (SAM pointed domain containing ETS transcription factor): ExTRI2; PMID 32432922
- SRSF1 (serine and arginine rich splicing factor 1): ExTRI2; PMID 36170835
- TCF4 (transcription factor 4): ExTRI2; PMID 35897813
- TOX3 (TOX high mobility group box family member 3): ExTRI2; PMID 31338012, 23001124
- TTTY15 (testis expressed transcript, Y-linked 15): ExTRI2; PMID 30527798
- TWIST1 (twist family bHLH transcription factor 1): ExTRI2; PMID 35897813
- U2SURP (U2 snRNP associated SURP domain containing): ExTRI2; PMID 38130297
- UGT1A1 (UDP glucuronosyltransferase family 1 member A1): ExTRI2; PMID 27496708
- UPK1A (uroplakin 1A): ExTRI2; PMID 18688264
- VPS53 (VPS53 subunit of GARP complex): ExTRI2; PMID 34445492

Regulator: FOXA1 (forkhead box A1)
